# Prothipendyl
KEGG drug group DG00904

[Members]
* D07313  Prothipendyl (INN)
* D08446  Prothipendyl hydrochloride

[Comment]
* ATC code: N05AX07
